TIMELESS
Organism: Homo sapiens

Complexes listed under this subunit:
TIMELESS x4 [PDB; PDB:4xht, PDB:4xhw]
Tof1p/Mrc1p/Csm3p complex: TIPIN, TIMELESS [Compleat, ComplexPortal, SPIKE, hu.MAP2; PMID 15755447, 36151374, 14755292, 32705708]